Compound: Sordaricin
KEGG compound C21846

Reactions:
  GDP-6-deoxy-alpha-D-altrose + Sordaricin <=> 4'-O-Demethylsordarin + GDP (R12012, EC 2.4.1.353)
